a 4-hydroxy-3-all-trans-polyprenylbenzoate (cpd43479) in ModelSEED biochemistry

Formed in:
- 4-Hydroxybenzoate + an all-trans-polyprenyl diphosphate <=> PPi + a 4-hydroxy-3-all-trans-polyprenylbenzoate (rxn51929)
Consumed in:
- H+ + a 4-hydroxy-3-all-trans-polyprenylbenzoate <=> CO2 + a 2-all-trans-polyprenylphenol (rxn51421)